Zymosan
organism not stated, Comparative Toxicogenomics Database, MeSH D015054

Interactions in context:
- PLA2G5 protein promotes the reaction [Zymosan promotes the reaction [PLA2G4A protein results in increased metabolism of Eicosanoids]] (PMID 16407308)
